# Ras-related protein Rab-4A
KEGG ortholog K07879
Symbol: RAB4A, RAB4

Pathways:
Endocytosis (map04144)

Functional classification:
KEGG Orthology (KO) > Brite Hierarchies > Protein families: genetic information processing > Membrane trafficking
KEGG Orthology (KO) > Brite Hierarchies > Protein families: signaling and cellular processes > GTP-binding proteins
Membrane trafficking > Protein recycling > Rab GTPases and associated proteins > Rab GTPases
GTP-binding proteins > Small (monomeric) G-proteins > Rab Family > Rab2/4/14 [OT]

Genes in model organisms:
Homo sapiens (human): RAB4A
Mus musculus (house mouse): Rab4a
Rattus norvegicus (rat): Rab4a
Danio rerio (zebrafish): rab4a

References:
Yudowski GA et al. Cargo-mediated regulation of a rapid Rab4-dependent recycling pathway. Mol Biol Cell 20:2774-84 (2009) doi:10.1091/mbc.E08-08-0892
